Caption: Dehydrophos biosynthetic pathway. a. Enzymatic steps involved in biosynthesis of dehydrophos.b. Enzymatic pathway for formation of L-Leu-Ser(P) from DHEP. c. Structure of rac-1-HEP.
Paper: Use of the Dehydrophos Biosynthetic Enzymes to Prepare Antimicrobial Analogs of Alaphosphin. Despina J. Bougioukou, et al. Org Biomol Chem. 2019 Jan 23;17(4):822-829. PMC6344287, F2
Pathway figure: Dehydrophos biosynthetic pathway
